Escherichia_coli_MG1655_HMOs (BioModels MODEL2405300001): Taurine and hypotaurine metabolism
Organism: Escherichia coli
4 reactions and 7 genes.
The model assigns no subsystems; reactions are grouped by the KEGG pathway of their KEGG reaction, so a group may be only a fragment of its pathway.

1. Acetate kinase (ACKr), EC 2.7.2.1, 2.7.2.15
   Acetate + ATP <-> Acetyl phosphate + ADP  (cytosol)
   Genes: NP_416363.1 or NP_416799.1 or NP_417585.2

2. Phosphotransacetylase (PTAr), EC 2.3.1.8
   Acetyl-CoA + Phosphate <-> Acetyl phosphate + CoA  (cytosol)
   Genes: NP_416800.1 or NP_416953.1

3. Glutamate dehydrogenase  NAD (GLUDxi), EC 1.4.1.2, 1.4.1.3, 1.4.1.4
   L-Glutamate + H2O + NAD+ <-> 2-Oxoglutarate + H+ + NADH + Ammonium  (cytosol)
   Genes: NP_416275.1

4. Taurine dioxygenase (TAUDO), EC 1.14.11.17
   2-Oxoglutarate + O2 + Taurine -> Aminoacetaldehyde + CO2 + H+ + Sulfite + Succinate  (cytosol)
   Genes: NP_414902.1

Genes: NP_416363.1, NP_416799.1, NP_417585.2, NP_416275.1, NP_416800.1, NP_416953.1, NP_414902.1